Estrogen biosynthesis: steps and enzymes across species

Class: Steroid biosynthesis. Curated in 14 organisms.

Members:
- Very-long-chain 3-oxoacyl-CoA reductase (EC 1.1.1.330, 1.1.1.62), 7 proteins: a very-long-chain (3R)-3-hydroxyacyl-CoA + NADP(+) = a very-long-chain 3-oxoacyl-CoA + NADPH + H(+); 17beta-estradiol + NAD(+) = estrone + NADH + H(+); 17beta-estradiol + NADP(+) = estrone + NADPH + H(+); 3-oxooctadecanoyl-CoA + NADPH + H(+) = (3R)-hydroxyoctadecanoyl-CoA + NADP(+); (7Z,10Z,13Z,16Z)-3-oxodocosatetraenoyl-CoA + NADPH + H(+) = (3R)-hydroxy-(7Z,10Z,13Z,16Z)-docosatetraenoyl-CoA + NADP(+); 3-oxo-(7Z,10Z,13Z,16Z,19Z)-docosapentaenoyl-CoA + NADPH + H(+) = (3R)-hydroxy-(7Z,10Z,13Z,16Z,19Z)-docosapentaenoyl-CoA + NADP(+); 3-oxo-(8Z,11Z,14Z)-eicosatrienoyl-CoA + NADPH + H(+) = (3R)-hydroxy-(8Z,11Z,14Z)-eicosatrienoyl-CoA + NADP(+)
- (3R)-3-hydroxyacyl-CoA dehydrogenase (EC 1.1.1.n12, 1.1.1.62, 1.1.1.239), 5 proteins: a (3R)-3-hydroxyacyl-CoA + NAD(+) = a 3-oxoacyl-CoA + NADH + H(+); 17beta-estradiol + NAD(+) = estrone + NADH + H(+); testosterone + NAD(+) = androst-4-ene-3,17-dione + NADH + H(+); 17beta-hydroxy-5alpha-androstan-3-one + NAD(+) = 5alpha-androstan-3,17-dione + NADH + H(+)
- Dehydrogenase/reductase SDR family member 11 (EC 1.1.1.270, 1.1.1.62), 4 proteins: a 17beta-hydroxy steroid + NADP(+) = a 17-oxo steroid + NADPH + H(+); a 3beta-hydroxysteroid + NADP(+) = a 3-oxosteroid + NADPH + H(+); 17beta-estradiol + NADP(+) = estrone + NADPH + H(+); androst-4-ene-3,11,17-trione + NADPH + H(+) = 17beta-hydroxyandrost-4-ene-3,11-dione + NADP(+); 5alpha-androstan-3,11,17-trione + NADPH + H(+) = 17beta-hydroxy-5alpha-androstan-3,11-dione + NADP(+); 3alpha-hydroxy-5alpha-androstan-11,17-dione + NADPH + H(+) = 3alpha,17beta-dihydroxy-5alpha-androstan-11-one + NADP(+)
- 3-keto-steroid reductase/17-beta-hydroxysteroid dehydrogenase 7 (EC 1.1.1.270, 1.1.1.210, 1.1.1.62), 3 proteins: 17beta-estradiol + NADP(+) = estrone + NADPH + H(+); a 3beta-hydroxysteroid + NADP(+) = a 3-oxosteroid + NADPH + H(+); 3-dehydro-4alpha-methylzymosterol + NADPH + H(+) = 4alpha-methylzymosterol + NADP(+); zymosterone + NADPH + H(+) = zymosterol + NADP(+); 4alpha-methyl-5alpha-cholest-8-en-3-one + NADPH + H(+) = 4alpha-methyl-5alpha-cholest-8-en-3beta-ol + NADP(+); 4alpha-methyl-5alpha-cholest-7-en-3beta-ol + NADP(+) = 4alpha-methyl-5alpha-cholest-7-en-3-one + NADPH + H(+); 5alpha-cholest-8-en-3-one + NADPH + H(+) = 5alpha-cholest-8-en-3beta-ol + NADP(+); 5alpha-androstane-3beta,17beta-diol + NADP(+) = 17beta-hydroxy-5alpha-androstan-3-one + NADPH + H(+); progesterone + NADPH + H(+) = 3beta-hydroxypregn-4-ene-20-one + NADP(+)
- Very-long-chain 3-oxoacyl-CoA reductase-A (EC 1.1.1.330, 1.1.1.62), 2 proteins: a very-long-chain (3R)-3-hydroxyacyl-CoA + NADP(+) = a very-long-chain 3-oxoacyl-CoA + NADPH + H(+); 17beta-estradiol + NAD(+) = estrone + NADH + H(+); 17beta-estradiol + NADP(+) = estrone + NADPH + H(+)
- Very-long-chain 3-oxoacyl-CoA reductase-B (EC 1.1.1.330, 1.1.1.62), 2 proteins: a very-long-chain (3R)-3-hydroxyacyl-CoA + NADP(+) = a very-long-chain 3-oxoacyl-CoA + NADPH + H(+); 17beta-estradiol + NAD(+) = estrone + NADH + H(+); 17beta-estradiol + NADP(+) = estrone + NADPH + H(+)
- 17-beta-hydroxysteroid dehydrogenase type 1 (EC 1.1.1.51, 1.1.1.62), 2 proteins: 17beta-estradiol + NAD(+) = estrone + NADH + H(+); 17beta-estradiol + NADP(+) = estrone + NADPH + H(+); testosterone + NADP(+) = androst-4-ene-3,17-dione + NADPH + H(+)
- Estradiol 17-beta-dehydrogenase 1 (EC 1.1.1.62), 2 proteins: 17beta-estradiol + NAD(+) = estrone + NADH + H(+); 17beta-estradiol + NADP(+) = estrone + NADPH + H(+)
- Estradiol 17-beta-dehydrogenase 8 (EC 1.1.1.62, 1.1.1.-, 1.1.1.239), 1 protein: 17beta-estradiol + NAD(+) = estrone + NADH + H(+); 17beta-estradiol + NADP(+) = estrone + NADPH + H(+); testosterone + NAD(+) = androst-4-ene-3,17-dione + NADH + H(+)
